# Flagellar motor switch protein FliN (fliN, b1946, UniProt P15070)

Organism: Escherichia coli K-12 MG1655
General function: chemotaxis
Specific function: FliN is one of three proteins (FliG, FliN, FliM) that form a switch complex that is proposed to be located at the base of the basal body. This complex interacts with the CheY and CheZ chemotaxis proteins, in addition to contacting components of the motor that determine the direction of flagellar rotation.

## Gene Ontology
Function: bacterial-type flagellum basal body; bacterial-type flagellum-dependent cell motility; chemotaxis; motor activity; plasma membrane